iCN718: MAL transport
Organism: Acinetobacter baumannii AYE
2 reactions and 2 genes.

1. Malate transport via proton symport (2 H)
   2 H+ [extracellular space] + L-Malate [extracellular space] → 2 H+ [cytosol] + L-Malate [cytosol]
   Genes: ABAYE_RS07220 or ABAYE_RS06450

2. SUCMALt
   L-Malate [cytosol] + Succinate [extracellular space] ⇌ L-Malate [extracellular space] + Succinate [cytosol]